Organism: Paracoccus denitrificans (strain Pd 1222)

Sub-pathway: pyridoxal 5'-phosphate from pyridoxamine 5'-phosphate
Step 1 of 1: Pyridoxine/pyridoxamine 5'-phosphate oxidase, gene pdxH (Pden_0858), UniProt A1B0C6, EC 1.4.3.5
  pyridoxamine 5'-phosphate + O2 + H2O = pyridoxal 5'-phosphate + H2O2 + NH4(+) [RHEA:15817]
  pyridoxine 5'-phosphate + O2 = pyridoxal 5'-phosphate + H2O2 [RHEA:15149]
  Cofactors: FMN
  Function: Catalyzes the oxidation of either pyridoxine 5'-phosphate (PNP) or pyridoxamine 5'-phosphate (PMP) into pyridoxal 5'-phosphate (PLP).
  Evidence for the pathway: by sequence model

Sub-pathway: pyridoxal 5'-phosphate from pyridoxine 5'-phosphate
Step 1 of 1: Pyridoxine/pyridoxamine 5'-phosphate oxidase, gene pdxH (Pden_0858), UniProt A1B0C6, EC 1.4.3.5
  pyridoxamine 5'-phosphate + O2 + H2O = pyridoxal 5'-phosphate + H2O2 + NH4(+) [RHEA:15817]
  pyridoxine 5'-phosphate + O2 = pyridoxal 5'-phosphate + H2O2 [RHEA:15149]
  Cofactors: FMN
  Evidence for the pathway: by sequence model

Pathway: pyridoxal 5'-phosphate salvage (cofactor metabolism) in Paracoccus denitrificans (strain Pd 1222).
